Candidate Homo sapiens genes, from OCR of the figure and alias matching: FER, FES, SYK, LYN

Caption: A potential model for contributions of F-BAR-containing adaptor proteins and PTKs in regulating FcɛRI signaling during internalization. FcɛRI-evoked activation of Fes and Fer PTKs involves the actions of an upstream PTK (e.g., Lyn), which is facilitated by F-BAR domain-mediated membrane localization. F-BAR-containing adaptor proteins are known to induce membrane invagination and dynamic actin assembly via SH3-mediated recruitment of WASP and dynamin. We hypothesize that Fes and Fer PTK recruitment of HS1 by FesSH2 and its subsequent phosphorylation contribute stabilization of branched F-actin that promotes endocytosis and chemotaxis of mast cells.
Paper: Contributions of F-BAR and SH2 Domains of Fes Protein Tyrosine Kinase for Coupling to the FcɛRI Pathway in Mast Cells  . Victor A. McPherson, et al. Mol Cell Biol. 2009 Jan;29(2):389-401. PMC2612524, F7
Pathway figure: A potential model for contributions of F-BAR-containing adaptor proteins and PTKs in regulating FcɛRI signaling during internalization
